Reaction: arsenate + H(+) + 2 glutathione = glutathione disulfide + arsenite + H2O
Mass and charge balanced.
Compounds:
- arsenate (MNXM1137656; chebi:48597), HAsO4, charge -2, SMILES [H]O[As](=O)([O-])[O-]
- H(+) (MNXM1; mnx:PROTON), H, charge 1, SMILES [H+]
- glutathione (MNXM490899; chebi:57925), C10H16N3O6S, charge -1, SMILES [NH3+][C@@H](CCC(=O)N[C@@H](CS)C(=O)NCC(=O)[O-])C(=O)[O-]
- glutathione disulfide (MNXM1371191; chebi:58297), C20H30N6O12S2, charge -2, SMILES [NH3+][C@@H](CCC(=O)N[C@@H](CSSC[C@H](NC(=O)CC[C@H]([NH3+])C(=O)[O-])C(=O)NCC(=O)[O-])C(=O)NCC(=O)[O-])C(=O)[O-]
- arsenite (MNXM739272; chebi:29242), H2AsO3, charge -1, SMILES [H]O[As]([O-])O[H]
- H2O (WATER; mnx:WATER), H2O, charge 0, SMILES [H]O[H]

The same reaction in each source database:
- ModelSEED: 2 GSH + H+ + Arsenate = H2O + Oxidized glutathione + Arsenite

Names: arsenate reductase; ASR; RXN0-306.c

Source identifiers: ModelSEED rxn08171, ModelSEED rxn37810
MetaNetX MNXR153049
